Major pathways converging on uncontrolled growth in Drosophila epithelial cells
Drosophila melanogaster: A Model Organism to Study Cancer. Zhasmine Mirzoyan, et al. Front Genet. 2019;10:51. PMC6405444, F2

Major pathways converging on uncontrolled growth in Drosophila epithelial cells. The signaling pathways outlined confer growth, migration and invasive capabilities to epithelial cells both in vertebrates and flies. Models that mimic the growth of epithelial cancer cells and their ability to undergo metastasis in Drosophila have been established by inducing the cooperation between oncogenes (RED) like the active form of Ras (RasV12) together with the loss of function of cell polarity genes (GREEN) (Brumby and Richardson, ; Pagliarini and Xu, ). Alteration of cell polarity with the downregulation of the SWH (Salvador-Hippo-Warts) pathway, together with RasV12, triggers downstream events, including activation of the MAPK signaling that stabilize Myc protein (Galletti et al., ) resulting in robust cellular growth. Activation of the JNK signaling, with the concomitant loss of cell polarity, induces metalloproteases (MMP-1) and confers to the epithelial cells the distinct characteristics of migration and invasion, hallmarks of tumor growth (Uhlirova et al., ; Igaki et al., ; Ma et al., ).

Automatic matches of the figure's words to Homo sapiens gene names (unchecked): IGL, SCRIB, MMP1, MYC
